# Autophagy-related Phagophore-formation Transporter (APT)
Organism: Homo sapiens
Source: TCDB, family

Members (18):
1. A9UGY9, ATG101, ATG12, ATG13, ATG14, ATG16L1, ATG16L2, ATG2A, ATG2B, ATG3, ATG4B, ATG4D, ATG7, ATG9A, ATG9B, BECN1, EVA1A, WDR45